microRNA: hsa-miR-378f
Species: Homo sapiens
Database: miRTarBase
Content: experimentally tested microRNA to target interactions; genes are those of the organism named

Weak evidence from HITS-CLIP, PMID 19536157 (5):
- HIPK3 (homeodomain interacting protein kinase 3)
- DCTPP1 (dCTP pyrophosphatase 1)
- PPARGC1B (PPARG coactivator 1 beta)
- WDR33 (WD repeat domain 33)
- RCC2 (regulator of chromosome condensation 2)

Weak evidence from HITS-CLIP, PMID 23313552 (3):
P4HB, ACACA, LGSN

Weak evidence from HITS-CLIP, PMID 23824327 (3):
MYRF, NDST1, TGFB2

Weak evidence from HITS-CLIP, PMID 27418678 (2):
CELF4, IGDCC3

Weak evidence from HITS-CLIP, PMID 28735896 (1):
- DPY19L3 (dpy-19 like C-mannosyltransferase 3)

Weak evidence from PAR-CLIP, PMID 20371350 (2):
- CACNG8 (calcium voltage-gated channel auxiliary subunit gamma 8)
- WTAP (WT1 associated protein)

Weak evidence from PAR-CLIP, PMID 21572407 (2):
- RAP1B (RAP1B, member of RAS oncogene family)
- AKT1 (AKT serine/threonine kinase 1)

Weak evidence from PAR-CLIP, PMID 22012620 (7):
ESYT2, CYP20A1, ARGFX, HAUS3, ARL8B, PRKD2, SPA17

Weak evidence from PAR-CLIP, PMID 22291592 (1):
- KCNJ6 (potassium inwardly rectifying channel subfamily J member 6)

Weak evidence from PAR-CLIP, PMID 23446348 (2):
- TXNL1 (thioredoxin like 1)
- VPS37B (VPS37B subunit of ESCRT-I)

Weak evidence from PAR-CLIP, PMID 23592263 (2):
- REST (RE1 silencing transcription factor)
- ZNF609 (zinc finger protein 609)

Weak evidence from PAR-CLIP, PMID 26701625 (2):
- YY1 (YY1 transcription factor)
- LMNB2 (lamin B2)

Weak evidence from PAR-CLIP, PMID 27292025 (2):
CAB39, RDH11
